Pathway figure: Chemical Structure, Hypoglycemic Activity, and Mechanism of Action of Selenium Polysaccharides
Paper: Chemical Structure, Hypoglycemic Activity, and Mechanism of Action of Selenium Polysaccharides. Wen-Xia Duan, et al. Biol Trace Elem Res. 2022;200(10):4404-4418. PMC8628488, F2
Text mining of the figure suggests these Homo sapiens genes: INSR, PDK2, PDK1, GSK3B
Text mining of the figure suggests these Mus musculus genes: Sh2, Insr, Pdk2, Pdk1

Caption: Possible drug targets of Se-polysaccharides on insulin signaling pathway. Insulin receptor substrates (InsR), phosphatidylinositol-4,5-bisphosphate (PIP2), phosphatidylinositol 3,4,5-trisphosphate (PIP3), phosphoinositide 3-kinase (PI3K), Src homology 2 (SH2), protein kinase B (AKt), 3-phosphoinositide-dependent kinase 1(PDK1), 3-phosphoinositide dependent kinase 2 (PDK2), glucose transporter 4 (Glut-4), glycogen synthase kinase-3β (GSK-3β), possible drug targets of Se-polysaccharides (PDT)
